# ACD
Type: protein
Organism: Homo sapiens
Identifier: Q96AP0
Protein name: Adrenocortical dysplasia protein homolog

Targets:
- ACD up-regulates TERT by binding. PMID 17237768
- ACD down-regulates the activity of RPA1 by binding; acting in Shelterin complex. PMID 18680434
- ACD down-regulates the activity of RPA2 by binding; acting in Shelterin complex. PMID 18680434
- ACD down-regulates the activity of RPA3 by binding; acting in Shelterin complex. PMID 18680434
- ACD is a component of POT1/ACD (complex). PMID 17237768